Caption: Proposed principal biosynthetic pathway for the formation of monolignols in woody angiosperms. C4H, cinnamate 4-hydroxylase; C3H, 4-coumarate 3-hydroxylase; CCoAOMT, caffeoyl CoA O-methyltransferase; CCR, cinnamoyl-CoA reductase; AldOMT, 5-hydroxyconiferaldehyde O-methyltransferase; SAD, sinapyl alcohol dehydrogenase; CAD, cinnamyl alcohol dehydrogenase.
Paper: Combinatorial modification of multiple lignin traits in trees through multigene cotransformation. Laigeng Li, et al. Proc Natl Acad Sci U S A. 2003 Apr 15;100(8):4939-4944. PMC153659, Figure 1
Pathway figure: Proposed principal biosynthetic pathway for the formation of monolignols in woody angiosperms
